A KEGG ortholog group

The ortholog described above: 2-aminohexano-6-lactam racemase
KEGG ortholog K29020
EC: 5.1.1.15
